A lipid-related gene of Homo sapiens (LIPID MAPS Proteome Database).

EC Number: 2.5.1.91
Summary: The protein encoded by this gene is an enzyme that elongates the prenyl side-chain of coenzyme Q, or ubiquinone, one of the key elements in the respiratory chain. The gene product catalyzes the formation of all trans-polyprenyl pyrophosphates from isopentyl diphosphate in the assembly of polyisoprenoid side chains, the first step in coenzyme Q biosynthesis. The protein may be peripherally associated with the inner mitochondrial membrane, though no transit peptide has been definitively identified to date. Defects in this gene are a cause of coenzyme Q10 deficiency. [provided by RefSeq, Jul 2008]
Catalytic Activity: (2E,6E)-farnesyl diphosphate + 7 isopentenyl diphosphate = 7 diphosphate + all-trans-decaprenyl diphosphate.
Cofactor: Name=Mg(2+); Xref=ChEBI
Disease: Coenzyme Q10 deficiency, primary, 2 (COQ10D2) [MIM
Function: Supplies decaprenyl diphosphate, the precursor for the side chain of the isoprenoid quinones ubiquinone-10.
Pathway: Cofactor biosynthesis; ubiquinone biosynthesis.
Similarity: Belongs to the FPP/GGPP synthase family.
Subcellular Location: Mitochondrion .
Subunit: Heterotetramer of 2 DPS1/TPRT and 2 DLP1 subunits.
KEGG pathways: Terpenoid backbone biosynthesis
BioCyc pathways: all-trans-decaprenyl diphosphate biosynthesis
Reactome pathways: Ubiquinol biosynthesis
GO function: metal ion binding (IEA); protein heterodimerization activity (IDA); trans-hexaprenyltranstransferase activity (IEA); trans-octaprenyltranstransferase activity (IEA)
GO process: isoprenoid biosynthetic process (IDA); protein heterotetramerization (IEA); small molecule metabolic process (TAS); ubiquinone biosynthetic process (IDA)
GO component: mitochondrial matrix (TAS)
Domains: Isoprenoid synthase domain; Polyprenyl synthetase; Polyprenyl synthetase-related

Together, these records describe PDSS1, prenyl (decaprenyl) diphosphate synthase, subunit 1 (Homo sapiens).